Reaction: H(+) (MNXM1) [side 1] + ADP (MNXM40333) [side 1] + 3-O-alpha-D-glucosyl-L-rhamnose (MNXM819697) [side 1] + phosphate (MNXM9) [side 1] = ATP (MNXM3) [side 1] + 3-O-alpha-D-glucosyl-L-rhamnose (MNXM819697) [side 2] + H2O (WATER) [side 1]
Mass and charge balanced. Transport between compartments.
Compounds:
- H(+) (MNXM1; mnx:PROTON), H, charge 1, SMILES [H+]
- ADP (MNXM40333; chebi:456216), C10H12N5O10P2, charge -3, SMILES NC1=NC=NC2=C1N=CN2[C@@H]1O[C@H](COP(=O)([O-])OP(=O)([O-])[O-])[C@@H](O)[C@H]1O
- 3-O-alpha-D-glucosyl-L-rhamnose (MNXM819697; chebi:66909), C12H22O10, charge 0, SMILES C[C@@H]1OC(O)[C@H](O)[C@H](O[C@H]2O[C@H](CO)[C@@H](O)[C@H](O)[C@H]2O)[C@H]1O
- phosphate (MNXM9; chebi:43474), HO4P, charge -2, SMILES [H]OP(=O)([O-])[O-]
- ATP (MNXM3; chebi:30616), C10H12N5O13P3, charge -4, SMILES NC1=NC=NC2=C1N=CN2[C@@H]1O[C@H](COP(=O)([O-])OP(=O)([O-])OP(=O)([O-])[O-])[C@@H](O)[C@H]1O
- H2O (WATER; mnx:WATER), H2O, charge 0, SMILES [H]O[H]

The same reaction in each source database:
- ModelSEED: H2O [inside] + ATP [inside] + 3-O-alpha-D-glucopyranosyl-L-rhamnopyranose [outside] = ADP [inside] + Phosphate [inside] + H+ [inside] + 3-O-alpha-D-glucopyranosyl-L-rhamnopyranose [inside]

Names: ATP phosphohydrolase (disaccharide-importing); 3.6.3.18-RXN.ce.metaexp.CPD-14087_CPD-14087; oligosaccharide-transporting ATPase
EC numbers: 3.6.3.18 (Transferred entry: 7.5.2.2)
Source identifiers: ModelSEED rxn18551
MetaNetX MNXR174870
